Compound: Phenelzine sulfate
KEGG compound C07431

Properties
- Formula: C8H12N2. H2SO4
- Exact mass: 234.0674
- Mol weight: 234.28

Comment
- Same as: D00505

Cross-references
- CAS: 156-51-4
- PubChem: 9635
- ChEBI: 8061
